Causal activity model. Organism: Homo sapiens.

1. protein-macromolecule adaptor activity, enabled by PAK4 [mutant phenotype: PMID 26598620]
   input: RHOU [PMID 26598620]
   occurs in: cytoplasm [PMID 26598620]
   part of: protein stabilization [PMID 26598620]
   directly positively regulates (+) step 5 (RHOU protein-macromolecule adaptor activity)
2. ubiquitin ligase complex scaffold activity, enabled by CUL5 [direct assay: PMID 26598620]
   occurs in: cytoplasm [PMID 26598620]
   part of: proteasome-mediated ubiquitin-dependent protein catabolic process (part of negative regulation of focal adhesion disassembly) [PMID 26598620]
   directly positively regulates (+) step 3 (RAB40A ubiquitin-like ligase-substrate adaptor activity)
3. ubiquitin-like ligase-substrate adaptor activity, enabled by RAB40A [mutant phenotype: PMID 26598620]
   input: RHOU [PMID 26598620]
   part of: proteasome-mediated ubiquitin-dependent protein catabolic process (part of negative regulation of focal adhesion disassembly) [PMID 26598620]
   provides input for step 4 (RNF7 ubiquitin protein ligase activity)
4. ubiquitin protein ligase activity, enabled by RNF7 [direct assay: PMID 16874460]
   input: RHOU [PMID 26598620]
   occurs in: cytoplasm [PMID 16874460]
   part of: proteasome-mediated ubiquitin-dependent protein catabolic process (part of negative regulation of focal adhesion disassembly) [PMID 21980433]
   directly negatively regulates (-) step 5 (RHOU protein-macromolecule adaptor activity)
5. protein-macromolecule adaptor activity, enabled by RHOU [mutant phenotype: PMID 26598620]
   input: PXN [PMID 26598620]
   occurs in: focal adhesion [PMID 26598620]
   part of: positive regulation of focal adhesion disassembly [PMID 26598620]

Gene products: CUL5, PAK4, PXN, RAB40A, RHOU, RNF7

Model: The ECS(RAB40A) complex mediates ubiquitination and degradation of RHOU during cell migration (Human)